Pathway figure: NOD2-interaction partners influence a wide range of NOD2 functions
Paper: Insights into the molecular basis of the NOD2 signalling pathway. Joseph P. Boyle, et al. Open Biol. 2014 Dec;4(12):140178. PMC4281710, F2
Text mining of the figure suggests these Homo sapiens genes: NLRP3, MAVS, NLRP12, OAS2, CARD6, NOD2, CARD9, TRIM27, SOCS3, AAMP, CAD, CARD8, BID, DUOX2, ERBIN, FRMPD2, NLRC4, RAC1, SLC15A3, TRAF4, SSH1, ATG16L1, NLRP1

Caption: NOD2-interaction partners influence a wide range of NOD2 functions. A schematic of the reported interactions between NOD2 and other cellular proteins. For the sake of simplicity, only a selection of proteins are displayed in direct contact with NOD2. Key NOD2 functional outputs are shown in black boxes. Protein partners influencing these functions directly are listed in the relevant location. Protein impacts on NOD2 are highlighted with coloured arrows. Proteins which exert their influence and interact with NOD2 at a predominantly membrane location are labelled in gold. Where the precise role of a protein partner is uncertain this is represented by a question mark, and the protein has been located in the most likely region of influence.
